MNXR176168: monodechloroaminopyrrolnitrin synthase

Reaction: monodechloroaminopyrrolnitrin (MNXM12280) + CO2 (MNXM13) = 7-chloro-L-tryptophan (MNXM2206)
Not balanced or not checked.

The same reaction in each source database:
- ModelSEED rxn22144 (monodechloroaminopyrrolnitrin synthase; RXN-11795.c): 7-Chloro-L-tryptophan = CO2 + 2 H+ + 2-chloro-6-(1H-pyrrol-3-yl)aniline
